Complex: BLOC-2 complex
Organism: Homo sapiens
Complex Portal accession: CPX-5044
Also called: Biogenesis of Lysosome-related Organelles Complex-2
Assembly: Heterotrimer

Adaptor complex required for the biogenesis of specialized organelles of the endosomal-lysosomal system, such as melanosomes and platelet dense granules. Once RAB32 (Q13637) and RAB38 (P57729) are activated by BLOC-3 (CPX-5043), they interact with AP-3 (CPX-5051 and CPX-5052), AP-1 (CPX-5047, CPX-5048 and CPX-5049) and BLOC-2 complexes which function as adaptor complexes on early/recycling endosome tubules, where cargo are loaded into vesicles or transport intermediates and transported to nascent melanosomes and platelet dense granules. Mutations in HPS genes are frequent cause of Hermansky-Pudlak syndrome.

Properties: MW: ~350 kDa

Gene Ontology: early endosome (GO:0005769); BLOC-2 complex (GO:0031084); platelet dense granule organization (GO:0060155); melanosome assembly (GO:1903232); cargo adaptor activity (GO:0140312)

Components:
HPS6 (BLOC-2 complex member HPS6, UniProt Q86YV9), 1 copy
HPS3 (BLOC-2 complex member HPS3, UniProt Q969F9), 1 copy
HPS5 (BLOC-2 complex member HPS5, UniProt Q9UPZ3), 1 copy

Disease: Hermansky-Pudlak syndrome [MONDO:0019312]: Hermansky-Pudlak syndrome (HSP) is a multi-system disorder characterized by oculocutaneous albinism, bleeding diathesis and, in some cases, neutropenia, pulmonary fibrosis, or granulomatous colitis. HPS comprises eight known disorders (HPS-1 to HPS-8), the majority of which present with the same clinical phenotype to varying degrees of severity.
hu.MAP: huMAP3_02706.1, huMAP3_03275.1
Evidence: biological system reconstruction evidence based on inference from background scientific knowledge used in manual assertion (ECO:0005547)
References: PMID 15030569, PMID 23247405, PMID 23726022, PMID 30387913, PMID 25189619